Organism: Arabidopsis thaliana
Source: PlantGSEA

Genes (20):
- ACO3 (aconitase 3)
- PMDH1 (peroxisomal NAD-malate dehydrogenase 1)
- CSY3 (citrate synthase 3)
- c-NAD-MDH2 (Lactate/malate dehydrogenase family protein)
- CSY1 (citrate synthase 1)
- PMDH2 (peroxisomal NAD-malate dehydrogenase 2)
- ATCS (Citrate synthase family protein)
- ACO2
- CSY2 (citrate synthase 2)
- AT1G21440 (Phosphoenolpyruvate carboxylase family protein)
- MLS (malate synthase)
- CSY5 (citrate synthase 5)
- MDH (malate dehydrogenase)
- c-NAD-MDH3 (Lactate/malate dehydrogenase family protein)
- ACO1 (aconitase 1)
- mMDH2 (Lactate/malate dehydrogenase family protein)
- mMDH1 (Lactate/malate dehydrogenase family protein)
- ICL (isocitrate lyase)
- AT2G43180 (Phosphoenolpyruvate carboxylase family protein)
- c-NAD-MDH1 (Lactate/malate dehydrogenase family protein)

Gene set: GLYOXYLATE_CYCLE_PLANTCYC
glyoxylate cycle
Collection: other
